Darunavir ethanolate (JAN)
KEGG drug D06478
Also called: Prezista (TN)

Properties:
* Formula: C27H37N3O7S. C2H6O
* Exact mass: 593.2771
* Mol weight: 593.73

Efficacy:
* Antiviral, HIV protease inhibitor

Diseases:
* HIV-1 infection

Targets:
* HIV protease

Pathways of the targets:
* Viral genome structure (ko03230)
* Viral life cycle - HIV-1 (ko03250)

Metabolism:
* Enzyme: CYP3A4

Interactions:
* CYP inhibition: CYP3A4

Class:
* Antiviral
* DG03107  Anti-HIV agent
* DG01647  HIV protease inhibitor
* Metabolizing enzyme substrate
* DG01633  CYP3A/CYP3A4 substrate
* DG02913  CYP3A4 substrate
* Metabolizing enzyme inhibitor
* DG02852  CYP3A/CYP3A4 inhibitor
* DG01522  CYP3A4 inhibitor

Classification:
* Anatomical Therapeutic Chemical (ATC) classification > J ANTIINFECTIVES FOR SYSTEMIC USE > J05 ANTIVIRALS FOR SYSTEMIC USE > J05A DIRECT ACTING ANTIVIRALS > J05AE Protease inhibitors > J05AE10 Darunavir
* USP drug classification > Antivirals > Anti-HIV Agents, Protease Inhibitors (PI) > Darunavir
* Therapeutic category of drugs in Japan > 6  Agents against pathologic organisms and parasites > 62  Chemotherapeutics > 625  Antivirals > 6250  Antivirals
* Drug groups > Antiviral > DG03107  Anti-HIV agent > DG01647  HIV protease inhibitor > DG00659  Darunavir
* Drug groups > Metabolizing enzyme substrate > DG01633  CYP3A/CYP3A4 substrate > DG02913  CYP3A4 substrate > DG00659  Darunavir
* Drug groups > Metabolizing enzyme inhibitor > DG02852  CYP3A/CYP3A4 inhibitor > DG01522  CYP3A4 inhibitor > DG00659  Darunavir
* Drug classes > Antiviral > DG03107  Anti-HIV agent
* Antimicrobials > Antivirals > Polyprotein cleavage inhibitor > HIV protease inhibitor
* New drug approvals in the USA [br08319.html] > New molecular entities and new therapeutic biological products
* New drug approvals in Europe [br08329.html] > European public assessment reports (EPAR) authorised medicine
* New drug approvals in Japan [br08318.html] > Drugs with new active ingredients
* New drug approvals in the USA, Europe and Japan [br08328.html] > Approval dates by FDA, EMA and PMDA
* Drug metabolizing enzymes and transporters [br08309.html] > Drug metabolizing enzymes

Comment:
* Therapeutic category: 6250
* ATC code: J05AE10
* Chemical structure group: DG00659
* Product (DG00659): D03656<US> D06478<JP/US> D12637<US> D12752<US>
* Product (mixture): D10832<JP/US> D11382<JP/US>

Cross-references:
* CAS: 635728-49-3
* PubChem: 47208134
* LigandBox: D06478
